pipecolic acid
Danio rerio, Comparative Toxicogenomics Database, MeSH C031345

Effects on cell and tissue processes:
- [Propylthiouracil affects amino acid metabolic process] which results in increased abundance of pipecolic acid, in Embryo, Nonmammalian (PMID 37236578)
